apratoxin A biosynthesis (MetaCyc pathway; reactions matched in BKMS-react)

- no enzyme assigned: holo ACP domain within [AprA PKS] + malonyl-CoA = malonyl-[ACP domain within AprA PKS] + coenzyme A
   note: natural substrates, protein
   ids: MetaCyc RXN-23072
- no enzyme assigned: pivaloyl-[ACP domain within AprA PKS] + holo ACPI domain within [AprB PKS] + malonyl-CoA + NADPH + H+ = (3S)-3-hydroxy-4,4-dimethylbutanoyl-[ACPI domain within AprB PKS] + holo ACP domain within [AprA PKS] + coenzyme A + CO2 + NADP+
   note: natural substrates, protein
   ids: MetaCyc RXN-23075
- no enzyme assigned: (3S)-3-hydroxy-4,4-dimethylbutanoyl-[ACPI domain within AprB PKS] + malonyl-CoA + holo ACPII domain within [AprB PKS] + H+ = (5S)-5-hydroxy-6,6-dimethyl-3-oxoheptanoyl-[ACPII domain within AprB PKS] + coenzyme A + CO2 + holo ACPI domain within [AprB PKS]
   note: natural substrates, protein
   ids: MetaCyc RXN-23076
- no enzyme assigned: (5S)-5-hydroxy-3,6,6-trimethylhept-2-enoyl-[AprC acyl-carrier protein] + holo ACP domain within [AprG PKS] + malonyl-CoA + S-adenosyl-L-methionine + NADPH + H+ = (2S,3S,5S,7S)-3,7-dihydroxy-2,5,8,8-tetramethylnonanoyl-[ACP domain within AprG PKS] + coenzyme A + CO2 + S-adenosyl-L-homocysteine + NADP+ + holo [AprC acyl-carrier protein]
   note: natural substrates, generic, protein
   ids: MetaCyc RXN-23082
- no enzyme assigned: aparatoxin intermediate-[non-ribosomal peptide synthase AprH] + malonyl-CoA + holo ACP domain within [AprI PKS] + S-adenosyl-L-methionine + NADPH + H+ = apratoxin intermediate-[AprI PKS] + holo-[non-ribosomal peptide synthase AprH] + S-adenosyl-L-homocysteine + NADP+ + coenzyme A + CO2 + H2O
   note: natural substrates, generic, protein
   ids: MetaCyc RXN-23085
-  (EC 2.1.1): S-adenosyl-L-methionine + malonyl-[ACP domain within AprA PKS] = S-adenosyl-L-homocysteine + 2,2-dimethylmalonyl-[ACP domain within AprA PKS] + H+
   note: natural substrates, protein
   ids: MetaCyc RXN-23073
-  (EC 2.1.1): S-adenosyl-L-methionine + 2,2-dimethylmalonyl-[ACP domain within AprA PKS] = pivaloyl-[ACP domain within AprA PKS] + S-adenosyl-L-homocysteine + CO2
   note: natural substrates, protein
   ids: MetaCyc RXN-23074
- no enzyme assigned: apratoxin intermediate-[AprI PKS] + tyrosyl-[PCPI domain within AprJ NRPS] + S-adenosyl-L-methionine = apratoxin intermediate-[PCPI domain within AprJ NRPS] + holo ACP domain within [AprI PKS] + S-adenosyl-L-homocysteine + H+
   note: natural substrates, generic, protein
   ids: MetaCyc RXN-23090
- no enzyme assigned: apratoxin intermediate-[PCPI domain within AprJ NRPS] + L-alanyl-[PCPII domain within AprJ NRPS] + S-adenosyl-L-methionine = apratoxin intermediate-[PCPII domain within AprJ NRPS] + holo-PCPI domain within [AprJ NRPS] + S-adenosyl-L-homocysteine + H+
   note: natural substrates, generic, protein
   ids: MetaCyc RXN-23092
- no enzyme assigned: apratoxin intermediate-[PCPII domain within AprJ NRPS] + L-isoleucinyl-[PCP domain within AprK NRPS] + S-adenosyl-L-methionine = apratoxin intermediate-[PCP domain within AprK NRPS] + holo-PCPII domain within [AprJ NRPS] + S-adenosyl-L-homocysteine + H+
   note: natural substrates, generic, protein
   ids: MetaCyc RXN-23094
- hydroxymethylglutaryl-CoA synthase (EC 2.3.3.10) [Homo sapiens HMGCS1, HMGCS2; Mus musculus Hmgcs1, Hmgcs2; Saccharomyces cerevisiae S288C ERG13; Arabidopsis thaliana HMGS]: acetyl-CoA + (5S)-5-hydroxy-6,6-dimethyl-3-oxoheptanoyl-[AprC acyl-carrier protein] + H2O = (5S)-3-acetyl-3,5-dihydroxy-6,6-dimethyl-3-acetyl-heptanoyl[AprC acyl-carrier protein] + coenzyme A + H+
   note: natural substrates, generic, protein
   ids: MetaCyc RXN-23078
- L-cysteine-[L-cysteinyl-carrier protein] ligase (EC 6.2.1.69): L-cysteine + holo-[non-ribosomal peptide synthase AprH] + ATP = L-cysteinyl-[non-ribosomal peptide synthase AprH] + AMP + diphosphate
   note: natural substrates, generic, protein
   ids: MetaCyc RXN-23083
-  (EC 6.2.1.M39): L-tyrosine + ATP + holo-PCPI domain within [AprJ NRPS] = tyrosyl-[PCPI domain within AprJ NRPS] + AMP + diphosphate
   note: natural substrates, protein
   ids: MetaCyc RXN-23086
- L-alanine---[L-alanyl-carrier protein] ligase (EC 6.2.1.67): L-alanine + holo-PCPII domain within [AprJ NRPS] + ATP = L-alanyl-[PCPII domain within AprJ NRPS] + AMP + diphosphate
   note: natural substrates, protein
   ids: MetaCyc RXN-23091
-  (EC 6.2.1): L-isoleucine + holo-PCP domain within [AprK NRPS] + ATP = L-isoleucinyl-[PCP domain within AprK NRPS] + AMP + diphosphate
   note: natural substrates, protein
   ids: MetaCyc RXN-23093
- L-proline-[L-prolyl-carrier protein] ligase (EC 6.2.1.53): L-proline + holo-PCP domain within [AprL NRPS] + ATP = L-prolyl-[PCP domain within AprLK NRPS] + AMP + diphosphate
   note: natural substrates, protein
   ids: MetaCyc RXN-23095
- no enzyme assigned: (5S)-5-hydroxy-6,6-dimethyl-3-oxoheptanoyl-[ACPII domain within AprB PKS] + holo [AprC acyl-carrier protein] = (5S)-5-hydroxy-6,6-dimethyl-3-oxoheptanoyl-[AprC acyl-carrier protein] + holo ACPII domain within [AprB PKS]
   note: natural substrates, generic, protein
   ids: MetaCyc RXN-23077
- no enzyme assigned: (2S,3S,5S,7S)-3,7-dihydroxy-2,5,8,8-tetramethylnonanoyl-[ACP domain within AprG PKS] + L-cysteinyl-[non-ribosomal peptide synthase AprH] = aparatoxin intermediate-[non-ribosomal peptide synthase AprH] + holo ACP domain within [AprG PKS] + H2O + H+
   note: natural substrates, generic, protein
   ids: MetaCyc RXN-23084
- no enzyme assigned: apratoxin intermediate-[PCP domain within AprK NRPS] + L-prolyl-[PCP domain within AprLK NRPS] = apratoxin intermediate-[PCP domain within AprL NRPS] + holo-PCP domain within [AprK NRPS] + H+
   note: natural substrates, generic, protein
   ids: MetaCyc RXN-23096
-  (EC 4.2.1): (5S)-3-acetyl-3,5-dihydroxy-6,6-dimethyl-3-acetyl-heptanoyl[AprC acyl-carrier protein] = (5S)-3-acetyl-6,6-dimethyl-5-hydroxy-hept-2-enoyl-[AprC acyl-carrier protein] + H2O
   note: natural substrates, generic, protein
   ids: MetaCyc RXN-23079
- no enzyme assigned: apratoxin intermediate-[PCP domain within AprL NRPS] = apratoxin A + holo-PCP domain within [AprL NRPS]
   note: natural substrates, generic, protein
   ids: MetaCyc RXN-23097
- no enzyme assigned: (5S)-3-acetyl-6,6-dimethyl-5-hydroxy-hept-2-enoyl-[AprC acyl-carrier protein] + H+ = (5S)-5-hydroxy-3,6,6-trimethylhept-2-enoyl-[AprC acyl-carrier protein] + CO2
   note: natural substrates, generic, protein
   ids: MetaCyc RXN-23080
Gene names in square brackets are Swiss-Prot proteins with that EC number.